MNXR113288: (2E,6E)-farnesyl-diphosphate diphosphate-lyase (cyclizing, 5-epi-alpha-selinene-forming)

Reaction: diphosphate (MNXM11) + 5-epi-alpha-selinene (MNXM5013) = (2E,6E)-farnesyl diphosphate (MNXM1363833)
Mass and charge balanced.
EC numbers: 4.2.3.90 (5-epi-alpha-selinene synthase)

The same reaction in each source database:
- KEGG R09890 ((2E,6E)-farnesyl-diphosphate diphosphate-lyase (cyclizing, 5-epi-alpha-selinene-forming)): trans,trans-Farnesyl diphosphate <=> 5-epi-alpha-Selinene + Diphosphate
- MetaCyc RXN-12824: (2E,6E)-farnesyl diphosphate => 5-epi-alpha-selinene + diphosphate
- Rhea 31819: (2E,6E)-farnesyl diphosphate = 5-epi-alpha-selinene + diphosphate
- ModelSEED rxn16728 ((2E,6E)-farnesyl-diphosphate diphosphate-lyase (cyclizing, 5-epi-alpha-selinene-forming); (2Z,6E)-farnesyl-diphosphate diphosphate-lyase (cyclizing, 5-epi-alpha-selinene-forming); 5-epi-alpha-selinene synthase; 8a-epi-alpha-selinene synthase; NP1; R09890): Farnesyldiphosphate = PPi + H+ + 5-epi-alpha-Selinene
